7-oxozeanol
organism not stated, Comparative Toxicogenomics Database, MeSH C505734

7-oxozeanol results in decreased activity of protein:
- MAP3K7 (PMID 36912451)
